(8S)-3',8-cyclo-7,8-dihydroguanosine 5'-triphosphate (cpd36025) in ModelSEED biochemistry

formula C10H13N5O14P3, charge -3, mass 519.151; SMILES Nc1nc2c(c(=O)[nH]1)N[C@H]1N2[C@@H]2O[C@H](COP(=O)([O-])OP(=O)([O-])OP(=O)([O-])O)[C@]1(O)[C@H]2O; InChIKey HRBCPXBJAWPPIC-FLISOKMQSA-K

Synonyms: 3',8-cH2GTP

MetaCyc CPD-19179; ChEBI 131766

Formed in:
- S-Adenosyl-L-methionine + GTP + Donor-H2 <=> L-Methionine + H+ + 5'-Deoxyadenosine + Acceptor + (8S)-3',8-cyclo-7,8-dihydroguanosine 5'-triphosphate (rxn45425, EC 4.1.99.22)
- S-Adenosyl-L-methionine + GTP + H+ + Donor-H2 <=> L-Methionine + 5'-Deoxyadenosine + Sulfur-Acceptors + (8S)-3',8-cyclo-7,8-dihydroguanosine 5'-triphosphate (rxn52820)
Consumed in:
- H2O + (8S)-3',8-cyclo-7,8-dihydroguanosine 5'-triphosphate <=> PPi + Precursor Z (rxn45996, EC 4.6.1.17)
- (8S)-3',8-cyclo-7,8-dihydroguanosine 5'-triphosphate => PPi + cyclic pyranopterin phosphate (rxn52821)